Regulon: SMP1 regulon
Organism: Saccharomyces cerevisiae S288c
Source: YEASTRACT+
Targets: 291 genes: 225 with DNA binding evidence, 71 with expression evidence, 5 with both
Sign: positive means that the factor raises the gene's expression
Systematic name: YBR182C
Product: Smp1p

Chip-on-chip (direct evidence; Workman 2006, PMID 16709784). Strain S288c. Genes bound (14):
SMP1, YPC1, HKR1, UTR2, BGL2, GAT4, VLD1, PIR1, PIR3, YLL066C, CCW14, CTR1, SGE1, YBR182C-A

ChIP (direct evidence; Zhao 2018, PMID 29301906). Strain SK1. Condition: Cells in mitosis. Genes bound (1):
IME1

ChIP (direct evidence; Zhao 2018, PMID 29301906). Strain SK1. Condition: Cells in meiosis, rim101DELTA cells. Genes bound (1):
IME1

ChIP (direct evidence; Zhao 2018, PMID 29301906). Strain SK1. Condition: Cells in meiosis, ndi1DELTA cells. Genes bound (1):
IME1

Chip-on-chip (direct evidence; Lee 2002, PMID 12399584). Strain S288c. Condition: YPD medium; mid-log phase. Genes bound (133):
SMP1, YPC1, YBR184W, NTC20, RPS9B, SUL1, PCA1, YCL065W, SSK22, SOL2, IWR1, RPL31A, VMS1, ATP22, SBE2, KEI1, SYF1, RPL12B, RAD30, HKR1, YDR543C, YDR544C, YRF1-1, RPL12A, YEF1,
UTR2, MNN1, YER010C, ALD5, GLC7, GAT1, YGL260W, YPS5, CDC20, SNF4, YGR035C, SPR3, YOR1, BGL2, UPA1, YHL041W, WSC4, SLT2, LAM4, LRP1, MSR1, EGD2, MDM31, SMN1, YIL177C,
YIL175W, YIL174W, RPL16A, GVP36, CFD1, SQT1, GAT4, VLD1, YIR020C, MGA2, YPS6, YJL225C, BUD19, VPS55, AIM25, MTR2, ASH1, PIR1, CWP2, CWP1, HOT13, SIR1, VBA5, GEX2, YLL067C,
YLL066C, YLR162W, YLR287C, ECM38, EXG1, STE23, CCW14, ART10, ATP10, CST9, YLR463C, YLR465C, YRF1-4, YRF1-5, YML133C, ERG29, YMR135W-A, PAH1, ERR3, YRF1-6, YNL338W, PCL1, YTP1, SIN4, YNL115C,
RPC19, TOP2, RPS19A, YOL079W, SIA1, RUP1, SFL1, GAC1, YOR268C, YOR318C, YRF1-7, RPL36B, TRE1, SPT14, GRX5, MNN9, AXL1, SGE1, BI4, FUN26, YBL109W, RPL23A, MRPL16, APL3, ECM15,
MUM2, YBR071W, ECM19, YPL060C-A, SNR57, YNCO0011W, YNCD0028W, YNCJ0019C

Chip-on-chip (direct evidence; Harbison 2004, PMID 15343339). Strain S288c. Condition: YPD medium; mid-log phase. Genes bound (91):
SMP1, YPC1, YBR190W, RPL21A, SSK22, RPS29B, TSR1, ATP22, SBE2, MOR1, YPR1, RPL12B, HKR1, YDR543C, YDR544C, YRF1-1, RPL12A, UTR2, MNN1, TIR1, RPS24A, YPS5, SNF4, BGL2, UPA1,
SBP1, RIM101, SLT2, LAM4, LRP1, MSR1, EGD2, MDM31, YIL175W, YIL174W, RPL16A, GAT4, VLD1, YIR020C, VPS55, MTR2, ASH1, PIR1, PIR3, CWP1, FLO10, VBA5, GEX2, EXG1, STE23,
CCW14, ART10, ATP10, CST9, YLR463C, YLR465C, YRF1-5, YML133C, COS3, BUL2, BUD22, PAH1, YRF1-6, YNL338W, YNL337W, SIN4, YNL115C, RPC19, RPS19A, RUP1, SFL1, DFR1, YOR268C, PAC1, VIK1,
YPL251W, RPL7B, TRE1, SPT14, GRX5, VTC3, CTF19, CTR1, SGE1, FUN26, RPL23A, APL3, ECM15, MUM2, ECM19, YPL060C-A

Chip-on-chip (direct evidence; Ni 2009, PMID 19487574). Strain S288c. Condition: SD medium + NaCl 0,6M 30'. Genes bound (83):
PAU8, YAL065C, FLO9, SMP1, PHO89, MAL33, COS2, GEX1, VBA3, SOL2, PAU3, AAD3, IRC4, YEF1, UTR2, TIR1, FRS2, GAT1, YPS5, PAC10, YGR079W, PXR1, YOR1, ARN2, PAU13,
ECM34, YHR022C, SLT2, IMA3, EMA17, GAT4, FLO11, DCG1, YPS6, PAU1, IMA4, HXT9, CIS3, PAU16, PIR1, KTI12, CWP1, BCH2, CCP1, GPT2, SRL3, VBA5, PAU18, CCW12, HOG1,
CCW14, PAU4, YLR462W, YRF1-5, COS3, FET4, PAU19, AAD14, EMW1, RFA2, HXT17, AIF1, COS10, PAU6, PAU20, YOL159C-A, IMA2, HXT11, YOL014W, BAG7, PAU21, EEB1, SDD4, YAR066W, YAR068W,
PAU9, YCL075W, YIL171W, YLR035C-A, HXT12, YRF1-8, YHR214C-B, YHR214C-C

lacZ - wt vs TF mutant (indirect evidence; de Nadal 2003, PMID 12482976). Strain S288c. Condition: 0,4M NaCl. Genes positively regulated (1):
STL1

lacZ - wt vs TF mutant (indirect evidence; de Nadal 2003, PMID 12482976). Strain S288c. Condition: Osmotic stress. Genes positively regulated (1):
CWP1

Microarray analysis - wt vs TF mutant (indirect evidence; Capaldi 2008, PMID 18931682). Strain S288c. Condition: YPD medium + 0,4M KCl (salt stress). Genes negatively regulated (1):
MHO1

Microarray analysis - WT vs TF Deletion (indirect evidence; Reimand 2010, PMID 20385592). Strain BY4741; S288C; R1158. Condition: Standard YPD conditions Dataset ewxtracted from The Longhorn Array Database (LAD). Transcription factor gene deletion. Genes negatively regulated (30):
ICS2, SRB6, PHM6, VTC1, CGR1, STF2, CPR2, SPL2, YJR146W, SDH1, TOP3, YLR326W, RCH1, ARA2, PGA2, INO4, DFR1, ELC1, MAK3, YAL045C, SRO77, MRX3, ROX3, SCS22, CHS3,
PDX3, YBR053C, YBR062C, NRG2, LOG1

Microarray analysis - WT vs TF Deletion (indirect evidence; Reimand 2010, PMID 20385592). Strain BY4741; S288C; R1158. Condition: Standard YPD conditions Dataset ewxtracted from The Longhorn Array Database (LAD). Transcription factor gene deletion. Genes positively regulated (30):
SMP1, SSB1, PPH22, TMS1, UME6, AKR1, TLG1, PTC2, ESP1, YGR126W, PAU12, YRF1-3, YLF2, FYV10, PXA2, FRE1, FET3, REC114, GTO3, WHI3, HOL1, YNR065C, MCH4, MTR10, ERR1,
SWI1, YPR092W, KRE6, YAR062W, YAL069W

RT-PCR - wt vs TF mutant (indirect evidence; Chakrabortee 2016, PMID 27693355). Strain S288c. Condition: YPD. Genes negatively regulated (1):
UBI4

RT-PCR - wt vs TF mutant (indirect evidence; Zhao 2018, PMID 29301906). Strain SK1. Condition: 6h sporulation induced by rapamycin, ndi1DELTA cells. Genes negatively regulated (1):
IME1

RNA-seq - wt vs TF mutant (indirect evidence; Liu 2019, PMID 30030154). Strain BY4741. Condition: 6% ethanol with 120 g/L glucose. Genes positively regulated (4):
YGR035C, PDC6, GND2, TKL1

RNA-seq - wt vs TF mutant (indirect evidence; Liu 2019, PMID 30030154). Strain BY4741. Condition: 6% ethanol with 120 g/L glucose. Genes negatively regulated (1):
URA7

Beta-gal - wt vs TF mutant (indirect evidence; PMID 40816512). Strain BY4743. Condition: YPD medium. Genes positively regulated (1):
CMK2

Beta-gal - wt vs TF mutant (indirect evidence; PMID 40816512). Strain BY4743. Condition: YPD medium + 0.2M CaCl2 (calcium stress). Genes positively regulated (1):
CMK2
